Bifenazate
KEGG compound C18589

Properties
- Formula: C17H20N2O3
- Exact mass: 300.1474
- Mol weight: 300.3523

Classification
- Pesticides > Pesticides > Insecticides > Acaricides

Cross-references
- CAS: 149877-41-8
- PubChem: 124489263
- ChEBI: 38660
